MNXR133984: reaction in the MetaNetX namespace

Reaction: succinyl-CoA + D-alanine = N-Succinyl-D-alanine + CoA
Not balanced or not checked.
EC numbers: 2.3.1

The same reaction in each source database:
- SABIO-RK 9772: Succinyl-CoA + D-Alanine = Coenzyme A + N-Succinyl-D-alanine
